HIF1A (Homo sapiens): relations recorded in PhosphoSitePlus

HIF1A has its phosphorylation controlled by ATM [PMID 21095582, 32641480]; CDK1 [PMID 24189531, 27869121]; CDK5 [PMID 21712546, 22617229, 24719451, 25159151, 27027353]; CSNK1D [PMID 20699359]; MAPK1 [PMID 16954218, 18687685, 21712546, 22617229, 24719451, 25159151 and 4 more]; PIM1 [PMID 21712546, 27245613, 27245614, 34211090]; PLK3 [PMID 20889502, 21712546]; PRKACA [PMID 21712546, 27245613, 27245614, 34211090].
HIF1A has its state changed by MAPK1 [PMID 16954218, 18687685, 21712546, 22617229, 24719451, 25159151 and 4 more].